DTTP biosynthesis in Enterococcus faecalis (strain ATCC 700802 / V583)

Class: Pyrimidine metabolism

Member: Thymidylate synthase, gene thyA (EF_1576), UniProt Q834R3, EC 2.1.1.45
  dUMP + (6R)-5,10-methylene-5,6,7,8-tetrahydrofolate = 7,8-dihydrofolate + dTMP [RHEA:12104]
  Location: Cytoplasm
  Function: Catalyzes the reductive methylation of 2'-deoxyuridine-5'-monophosphate (dUMP) to 2'-deoxythymidine-5'-monophosphate (dTMP) while utilizing 5,10-methylenetetrahydrofolate (mTHF) as the methyl donor and reductant in the reaction, yielding dihydrofolate (DHF) as a by-product. This enzymatic reaction provides an intracellular de novo source of dTMP, an essential precursor for DNA biosynthesis.
  Evidence for the pathway: by sequence model
